Signal transduction pathways that mediate Treg resistance converge on the PI3K/Akt pathway
Breaking Free of Control: How Conventional T Cells Overcome Regulatory T Cell Suppression. Emily R. Mercadante, et al. Front Immunol. 2016;7:193. PMC4870238, Figure 1

Signal transduction pathways that mediate Treg resistance converge on the PI3K/Akt pathway. (A) Cytokines IL-6, IL-4, IL-7, IL-15, IL-21, IL-2, and TNFα [ligand for TNFR2, see (B) as part of the TNFR superfamily] have been shown to induce Tcon cells to resist Treg suppression. The respective STAT molecule through which each predominantly signals is depicted. (B) Signaling through TNF receptors 4-1BB, OX40, GITR, and TNFR2 can induce Tcon cell resistance to Treg suppression, as they provide costimulatory signals similar to CD28 ligation. 4-1BB, OX40, and TNFR2 signaling has been shown to induce PI3K/Akt activation via TRAF adaptor proteins, while GITR ligation has not been directly demonstrated to activate the PI3K/Akt pathway. (C) Toll-like receptors 1, 2, 4, 8, and 9, as well as IL-1R, also a member of the TLR family, have been shown to induce Treg resistance. Of these, only signaling through TLR2 and TLR9 has been shown to activate the PI3K/Akt pathway via recruitment of adaptor protein MyD88, which in turn recruits and activates PI3K via its Toll/interleukin-1 receptor domain. (D) Intracellular signaling molecules Cbl-b and SHP-1 act as negative regulators downstream of TCR signaling, and genetic deficiency in either induces Treg resistance. Cbl-b enforces the requirement for CD28 costimulatory signaling by inhibiting the recruitment of PI3K to CD28. TRAF6 also negatively regulates activation of PI3K downstream of CD28 costimulation by an as yet undefined mechanism. Dashed lines indicate proposed, but unconfirmed, links between receptors and/or signaling molecules and the PI3K/Akt pathway.

Candidate Homo sapiens genes, from OCR of the figure and alias matching: TNF, TLR2, TLR9, TLR1, TLR4, TLR8, TRAF1, TRAF2, TRAF3, TRAF5, STAT3, STAT6, MYD88, CD28, TRAF6
